Tuberous sclerosis: a review of the past, present, and future
Tuberous sclerosis: a review of the past, present, and future. Sanem Pınar UYSAL, et al. Turk J Med Sci. 2020;50(7):1665-1676. PMC7672342, F3

mTOR signaling pathway.

Possible Homo sapiens genes, matched automatically to the figure's text: TSC1, TSC2, TBC1D7, RHEB, MLST8, DEPTOR
Possible Mus musculus genes, matched automatically to the figure's text: Tsc1, Tsc2, Tbc1d7, Rheb, Mlst8, Mtor, Deptor
